multiple organisms: enzymatic reactions outside pathways, EC 2.5

Source: MetaCyc

Reactions:
- glutathione + fenclorim => 4-(glutathion-S-yl)-fenclorim + chloride + H+ (EC 2.5.1.18; RXN-19600)
   enzyme: fenclorim glutathione S-transferase [Arabidopsis thaliana], encoded by GSTF8 (At2g47730), GSTU24 (At1g17170)
   enzyme: fenclorimglutathione S-transferase [Arabidopsis thaliana], encoded by GSTU19 (At1g78380)
- [β-D-GlcA-(1→4)-2-O-Ac-β-D-GlcA-(1→4)-β-D-Glc-(1→4)-[3-O-3-O-(CH3CH(OH)CH2C(O))-4,6-CH3(COO-)C-β-D-Gal-(1→4)-β-D-Glc-(1→4)-β-D-Glc-(1→4)-β-D-Glc-(1→6)]-2(or3)-O-Ac-α-D-Glc-(1→6)]n + phosphoenolpyruvate => [β-D-GlcA-(1→4)-2-O-Ac-β-D-GlcA-(1→4)-β-D-Glc-(1→4)-[3-O-3-O-(CH3CH(OH)CH2C(O))-4,6-CH3(COO-)C-β-D-Gal-1→3)-4,6-CH3(COO-)C-β-D-Glc-(1→4)-β-D-Glc-(1→4)-β-D-Glc-(1→6)]-2(or3)-O-Ac-α-D-Glc-(1→6)]n + phosphate (EC 2.5.1.98; RXN-12809)
   enzyme: Rhizobium leguminosarum exopolysaccharide glucosyl ketal-pyruvate-transferase [Rhizobium leguminosarum], encoded by pssM (Q9FCP2)
- a porphyran => a methylated agarose + sulfate + H+ (EC 2.5.1.5; 2.5.1.5-RXN)
   enzyme: porphyran galactose-6-sulfurylase, gene not recorded; inhibited by sulfate (competitive)
- prenyl diphosphate + L-tryptophan => diphosphate + 7-(3-methylbut-2-enyl)-L-tryptophan (EC 2.5.1.80; RXN-11191)
   enzyme: 7-dimethylallyltryptophan synthase [Aspergillus fumigatus], encoded by Afu3g12930 (AFUA_3G12930)
- prenyl diphosphate + a 2-acyl-4-prenylphloroglucinol => diphosphate + a 2-acyl-4,6-bisprenylphloroglucinol (EC 2.5.1.137; RXN-18444)
   enzyme: 4-prenylphlormethylbutanophenone 6-prenyltransferase [Humulus lupulus], encoded by PT2 (A0A0B4ZTQ2); cofactors: Mg2+
- an isoprenoid diphosphate + 4-hydroxybenzoate => a 4-hydroxy-3-polyprenylbenzoate + diphosphate (EC 2.5.1.39; RXN-11368)
   enzyme: 4-hydroxybenzoate polyprenyltransferase [Arabidopsis thaliana], encoded by PPT1 (At4g23660)
   enzyme: polyprenyl diphosphate transferase [Schizosaccharomyces pombe], encoded by coq2 (SPAC56F8.04c)
- D-Man-β-(1→4)-GlcA-β-(1→2)-D-Man-α-(1→3)-D-Glc-β-(1→4)-D-Glc-α-1-diphospho-ditrans,octacis-undecaprenol + phosphoenolpyruvate <=> 4,6-CH3(COO-)C-D-Man-β-(1→4)-GlcA-β-(1→2)-D-Man-α-(1→3)-D-Glc-β-(1→4)-D-Glc-α-1-diphospho-ditrans,octacis-undecaprenol + phosphate (EC 2.5.1.-; RXN-12324)
   enzyme: β-D-mannose-(1,4)-β-D-glucoronate-(1,2)-α-D-mannosyl-(1,3)-β-D-glucosyl-(1,4)-α-D-glucosyl-diphosphoundecaprenol enolpyruvate transferase [Xanthomonas campestris], encoded by gumL (Q56778)
- tuberculosinyl diphosphate + H2O => tuberculosinol + diphosphate (EC 2.5.1.153; RXN-9459)
   enzyme: tuberculosinol synthase [Mycobacterium tuberculosis], encoded by Rv3378c
- a bacteriochlorophyllide e + (2E,6E)-farnesyl diphosphate + H+ => a bacteriochlorophyll e + diphosphate (EC 2.5.1.bl; RXN-17464)
   enzyme: bacteriochlorophyll e synthase [Chlorobium phaeobacteroides BS1], encoded by bchK (B3ENP2)
- geranylgeranyl diphosphate + a protein that ends with a CaaL sequence => a geranylgeranylated protein that ends with a CaaL sequence + diphosphate (EC 2.5.1.59; RXN-3701)
   enzyme: geranylgeranyltransferase [Arabidopsis thaliana], encoded by FTA (At3g59380) + GGB (At2g39550); inhibited by a [protein]-S-geranylgeranyl-L-cysteine
- spermidine + an [eIF5A-precursor]-lysine => an [eIF5A-precursor]-deoxyhypusine + propane-1,3-diamine + H+ (EC 2.5.1.46; 2.5.1.46-RXN)
   enzyme: spermidine:eIF5A lysine 4-aminobutyltransferase (propane-1,3-diamine-forming) [Nicotiana tabacum], encoded by DHS1 (Q9SC80)
   enzyme: deoxyhypusine synthase [Homo sapiens], encoded by DHPS (P49366)
   enzyme: deoxyhypusine synthase [Cryptosporidium parvum], encoded by cgd2_3930 (A3FQA5); inhibited by N-guanyl-1,7-diaminoheptane (competitive)
   enzyme: deoxyhypusine synthase [Solanum lycopersicum], encoded by DHS (Q9AXR0)
- 2 ATP + 2 cob(II)alamin-[CblC-CblD complex] + a [reduced flavoprotein] + 2 apo-methylmalonyl-CoA mutase + 2 H+ => 2 adenosylcobalamin-[methylmalonyl-CoA mutase] + 2 triphosphate + an [oxidized flavoprotein] + 2 [cyanocobalamin reductase CblC] + 2 [cobalamin trafficking protein CblD] (EC 2.5.1.17; RXN-19369)
   enzyme: Corrinoid adenosyltransferase MMAB [Homo sapiens], encoded by MMAB (Q96EY8); located in mitochondrion
- 2 ATP + 2 cob(II)yrinate a,c-diamide + a [reduced flavoprotein] => 2 adenosyl-cob(III)yrinate a,c-diamide + 2 triphosphate + an [oxidized flavoprotein] (EC 2.5.1.17; RXN-19339)
   enzyme: cob(I)yrinic acid a,c-diamide adenosyltransferase [Salmonella enterica], encoded by cobA (STM1718); activated by Mg2+ (allosteric), Mn2+ (allosteric)
   enzyme: cobinamide adenosyltransferase [Pseudomonas denitrificans], encoded by cobO (P29930)
- 2 ATP + 2 cob(II)alamin + a [reduced flavoprotein] => 2 adenosylcobalamin + 2 triphosphate + an [oxidized flavoprotein] (EC 2.5.1.17; RXN-19335)
   enzyme: cobalamin adenosyltransferase [Salmonella enterica], encoded by cobA (STM1718), pduO (STM2050)
- tuberculosinyl diphosphate + H2O => (13S)-isotuberculosinol + diphosphate (EC 2.5.1.153; RXN-12814)
   enzyme: (13S)-isotuberculosinol synthase [Mycobacterium tuberculosis], encoded by Rv3378c
- 2 (2E,6E)-farnesyl diphosphate => 15-cis-4,4'-diapophytoene + 2 diphosphate (EC 2.5.1.96; RXN-12321)
   enzyme: 4,4'-diapophytoene synthase [Staphylococcus aureus], encoded by crtM (NWMN_2462)
- 2 geranylgeranyl diphosphate + NADPH + H+ => lycopaoctaene + NADP+ + 2 diphosphate (EC 2.5.1.148; RXN-19160)
   enzyme: lycopaoctaene synthase [Botryococcus braunii], encoded by LOS (A0A142ZC57)
- 2 ATP + 2 cob(II)alamin + a [reduced flavoprotein] + 2 H2O => 2 adenosylcobalamin + 2 diphosphate + 2 phosphate + an [oxidized flavoprotein] + 2 H+ (EC 2.5.1.154; RXN-19336)
   enzyme: cobalamin adenosyltransferase [Salmonella enterica], encoded by eutT (STM2467); cofactors: Fe2+
- 2 phytyl diphosphate + NADPH + H+ => (14E,18E)-lycopadiene + NADP+ + 2 diphosphate (EC 2.5.1.148; RXN-19165)
   enzyme: lycopadiene synthase [Botryococcus braunii], encoded by LOS (A0A142ZC57)
- prenyl diphosphate + a 2-acyl-4,6-bisprenylphloroglucinol => diphosphate + a β bitter acid (EC 2.5.1.137; RXN-18451)
   enzyme: 4-prenylphlormethylbutanophenone 6-prenyltransferase [Humulus lupulus], encoded by PT2 (A0A0B4ZTQ2); cofactors: Mg2+
- 2 ATP + 2 cob(II)inamide + a [reduced flavoprotein] => 2 adenosylcobinamide + 2 triphosphate + an [oxidized flavoprotein] (EC 2.5.1.17; BTUR2-RXN)
   enzyme: cobinamide adenosyltransferase [Salmonella enterica], encoded by cobA (STM1718)
   enzyme: cobinamide adenosyltransferase [Methanosarcina mazei], encoded by cobA (Q8PSE1); activated by Ca2+ (allosteric); inhibited by Mn2+
- 2 (1R,6S)-6-amino-5-oxocyclohex-2-ene-1-carboxylate <=> (1R,6R)-1,4,5,5a,6,9-hexahydrophenazine-1,6-dicarboxylate + 2 H2O + 2 H+ (EC 2.5.1.-; RXN-9034)
   enzyme: (1R,6R)-1,2,5,5a,6,7-hexahydrophenazine-1,6-dicarboxylate synthase [Burkholderia lata], encoded by phzA/B (Q396C9)
- 2 S-adenosyl 3-(methylsulfanyl)propylamine + spermidine => 2 S-methyl-5'-thioadenosine + N4-bis(aminopropyl)spermidine + 2 H+ (EC 2.5.1.128; RXN-15866)
   enzyme: N(4)-bis(aminopropyl)spermidine synthase [Thermococcus kodakarensis], encoded by bpsA (TK1691)
- 2 geranylgeranyl diphosphate => 15-cis-phytoene + 2 diphosphate (EC 2.5.1.32; RXN-13323)
   enzyme: phytoene synthase [Xanthophyllomyces dendrorhous], encoded by crtYB (Q7Z859)
   enzyme: 15-cis-phytoene synthase [Rhodobacter capsulatus], encoded by crtB (RCAP_rcc00680)
   enzyme: 15-cis-phytoene synthase [Synechococcus elongatus], encoded by crtB (Synpcc7942_1984)
   enzyme: 15-cis-phytoene synthase [Arabidopsis thaliana], encoded by PSY (At5g17230)
   enzyme: 15-cis-phytoene synthase [Streptomyces griseus], encoded by crtB (P54977)
   enzyme: 15-cis-phytoene synthase [Zea mays], encoded by PSY1 (ZEAMMB73_Zm00001d036345)
   enzyme: 15-cis-phytoene synthase [Myxococcus xanthus], encoded by crtB (Q50892)
   enzyme: Phytoene synthase, chloroplastic [Narcissus pseudonarcissus], encoded by PSY (P53797); located in thylakoid membrane
- 4-(β-D-ribofuranosyl)aminobenzene-5'-phosphate + (7,8-dihydropterin-6-yl)methyl diphosphate => 7,8-dihydropterin-6-ylmethyl-4-(β-D-ribofuranosyl)aminobenzene 5'-phosphate + diphosphate (EC 2.5.1.105; RXN-10009)
   enzyme: dihydropteroate synthase [Methanocaldococcus jannaschii], encoded by mptH (MJ0301)
- 2 (2E,6E)-farnesyl diphosphate + NAD(P)H + H+ => squalene + 2 diphosphate + NAD(P)+ (EC 2.5.1.21; RXN-13162)
   enzyme: squalene synthase [Panax ginseng], encoded by PSS (O48666)
   enzyme: squalene synthase [Saccharomyces cerevisiae], encoded by ERG9 (YHR190W)
   enzyme: squalene synthase [Botryococcus braunii], encoded by LOS (A0A142ZC57)
   enzyme: squalene synthase [Arabidopsis thaliana], encoded by SQS1 (At4g34640); located in endoplasmic reticulum
   enzyme: squalene synthase [Homo sapiens], encoded by FDFT1 (P37268); located in endoplasmic reticulum
   enzyme: Inactive squalene synthase 2 [Arabidopsis thaliana], encoded by SQS2 (At4g34650); located in endoplasmic reticulum
- a 3-(1-hydroxyethyl) chlorophyllide d + (2E,6E)-farnesyl diphosphate + H+ => a bacteriochlorophyll d + diphosphate (EC 2.5.1.bl; RXN-17451)
   enzyme: bacteriochlorophyll d synthase [Chlorobium phaeovibrioides DSM 265], encoded by bchK (A4SCW7)
- olivetolate + neryl diphosphate <=> cannabinerolate + diphosphate (EC 2.5.1.-; RXN-7860)
   enzyme: NPP:olivetolate neryltransferase, gene not recorded
- (2Z,6E)-farnesyl diphosphate + 9 isopentenyl diphosphate => 9 diphosphate + ω, mono-trans,deca-cis-dodecaprenyl diphosphate (EC 2.5.1.88; RXN-11487)
   enzyme: (2Z,6E)-farnesyl diphosphate mono-trans,poly-cis-dodecaprenyl diphosphate synthase [Thermobifida fusca], encoded by Tfu_0853; cofactors: Mg2+
- neryl diphosphate + isopentenyl diphosphate => diphosphate + (2Z,6Z)-farnesyl diphosphate (EC 2.5.1.92; RXN-11973)
   enzyme: neryl-diphosphate:isopentenyl-diphosphate cistransferase [Solanum habrochaites], encoded by zFPS (B8XA40)
- geranylgeranyl diphosphate + 3 isopentenyl diphosphate => all-trans-heptaprenyl diphosphate + 3 diphosphate (EC 2.5.1.-; RXN-11458)
   enzyme: geranylfarnesyl diphosphate synthase [Bacillus subtilis], encoded by hepS (BSU22760) + hepT (BSU22740)
- S-adenosyl-L-methionine + nocardicin F => isonocardicin B + S-methyl-5'-thioadenosine + H+ (EC 2.5.1.38; RXN-17844)
   enzyme: isonocardicin B synthase [Nocardia uniformis], encoded by nat (Q9RAH6)
- glutathione + 2-bromo-3-(4-nitrophenyl)propanoate => 2-(glutathion-S-yl)-3-(4-nitrophenyl)propanoate + bromide + H+ (EC 2.5.1.18; RXN-19610)
   enzyme: 2-bromo-3-(4-nitrophenyl)propanoate glutathione S-transferase [Homo sapiens], encoded by GSTZ1 (O43708); located in cytoplasm
- S-adenosyl-L-methionine + nocardicin E => H+ + isonocardicin A + S-methyl-5'-thioadenosine (EC 2.5.1.38; ISONOCARDICIN-SYNTHASE-RXN)
   enzyme: isonocardicin A synthase [Nocardia uniformis], encoded by nat (Q9RAH6)
- an alkylcobalamin + glutathione + a [cyanocobalamin reductase CblC] => cob(I)alamin-[cyanocobalamin reductase CblC] + an S-alkylglutathione + H+ (EC 2.5.1.151; RXN-19370)
   enzyme: alkylcobalamin reductase (dealkylating) [Homo sapiens], encoded by MMACHC (Q9Y4U1); cofactors: FAD, FMN; located in cytoplasm
- 1-chloro-2,4-dinitrobenzene + glutathione => H+ + 2,4-dinitrophenyl-S-glutathione + chloride (EC 2.5.1.18; GST-RXN)
   enzyme: glutathione transferase [Saccharomyces cerevisiae], encoded by GTT1 (YIR038C); located in endoplasmic reticulum membrane, endoplasmic reticulum
   enzyme: glutathione S-transferase [Escherichia coli], encoded by gstA (b1635); activated by EDTA; inhibited by Hg2+; located in cytosol
   enzyme: glutathione S-transferase [Escherichia coli], encoded by yfcF (b2301); inhibited by S-hexylglutathione; located in cytosol
   enzyme: 1-chloro-2,4-dinitrobenzene glutathione S-transferase [Arabidopsis thaliana], encoded by GSTU19 (At1g78380), GSTU24 (At1g17170), GSTF8 (At2g47730)
   enzyme: glutathione transferase [Homo sapiens], encoded by GSTO1 (P78417)
   enzyme: glutathione transferase [Saccharomyces cerevisiae], encoded by GTT2 (YLL060C); located in nucleus
- S-adenosyl-L-methionine + a uridine in tRNA => a 3-[(3S)-3-amino-3-carboxypropyl]-uridine in tRNA + S-methyl-5'-thioadenosine + H+ (EC 2.5.1.25; RXN-21179)
   enzyme: tRNA-uridine aminocarboxypropyltransferase [Escherichia coli], encoded by tapT (b2583)
- phosphoenolpyruvate + a β-Gal-(1→3)-α-Gal-(1→2)-[α-(1→6)-oligomannan] => a 4,6-CH3(COO-)C-β-Gal-(1→3)-α-Gal-(1→2)-[α-(1→6)-oligomannan] + phosphate (EC 2.5.1.M20; RXN-19356)
   enzyme: galactomannan pyruvoyl transferase [Schizosaccharomyces pombe], encoded by pvg1 (SPAC8F11.10c)
- prenyl diphosphate + hapalindole G => ambiguine A + diphosphate (EC 2.5.1.M17; RXN-19276)
   enzyme: hapalindole G dimethylallyltransferase [Fischerella ambigua UTEX 1903], encoded by ambP3 (V5TDY7); cofactors: Mg2+
- thiamine + pyridine => heteropyrithiamine + 5-(2-hydroxyethyl)-4-methylthiazole (EC 2.5.1.2; THIAMIN-PYRIDINYLASE-RXN)
   enzyme: thiamine pyridinylase [Paenibacillus thiaminolyticus], encoded by BSU17168 (P45741); located in extracellular space
- a protein that ends with a CaaX sequence + (2E,6E)-farnesyl diphosphate => a farnesylated protein that ends with a CaaX sequence + diphosphate (EC 2.5.1.58; RXN-17573)
   enzyme: farnesyltransferase [Arabidopsis thaliana], encoded by FTA (At3g59380) + FTB (At5g40280)
- geranylgeranyl diphosphate + 7 isopentenyl diphosphate => tri-trans,hepta-cis-undecaprenyl diphosphate + 7 diphosphate (EC 2.5.1.89; RXN-11488)
   enzyme: geranylgeranyl-diphosphate tri-trans,poly-cis-undecaprenyl-diphosphate synthase [Sulfolobus acidocaldarius], encoded by uppS (Saci_0757); cofactors: Mg2+
- fosfomycin + bacillithiol <=> bacillithiol-fosfomycin (EC 2.5.1.-; RXN-16037)
   enzyme: bacillithiol-S-transferase [Staphylococcus aureus], encoded by fosB (SA2124); activated by Mn2+; inhibited by Zn2+
- a bacteriochlorophyllide c + (2E,6E)-farnesyl diphosphate + H+ => a bacteriochlorophyll c + diphosphate (EC 2.5.1.bl; RXN-17452)
   enzyme: bacteriochlorophyll c synthase [Chlorobium tepidum], encoded by bchK (Q8KB06)
- O-succinyl-L-homoserine + hydrogen sulfide <=> H+ + L-homocysteine + succinate (EC 2.5.1.48; RXN-9384)
   enzyme: O-succinyl-L-homoserine sulfhydrylase [Pseudomonas aeruginosa], encoded by metZ (PA3107); cofactors: pyridoxal 5'-phosphate
- chlorophyllide b + geranylgeranyl diphosphate + 2 H+ <=> geranylgeranyl chlorophyll b + diphosphate (EC 2.5.1.62; RXN-7673)
   enzyme: chlorophyllide b:geranyl-geranyl diphosphate geranyl-geranyltransferase [Arabidopsis thaliana], encoded by CHLG (At3g51820)
- geranylgeranyl diphosphate + 2 isopentenyl diphosphate => all-trans-hexaprenyl diphosphate + 2 diphosphate (EC 2.5.1.82; RXN-11485)
   enzyme: geranylgeranyl-diphosphate hexaprenyl diphosphate synthase [Sulfolobus solfataricus], encoded by gdS-2 (SSO2345); cofactors: Mg2+
- S-adenosyl 3-(methylsulfanyl)propylamine + spermidine => S-methyl-5'-thioadenosine + thermospermine + H+ (EC 2.5.1.79; RXN-11190)
   enzyme: thermospermine synthase [Arabidopsis thaliana], encoded by ACL5 (At5g19530)
   enzyme: Polyamine aminopropyltransferase 2 [Hyperthermus butylicus], encoded by speE2 (Hbut_0383)
- glutathione + 2,2-dichloroacetate => S-(2-chlorocarboxymethyl)-glutathione + chloride + H+ (EC 2.5.1.18; RXN-19611)
   enzyme: 2,2-dichloroacetate hydroxylase [Homo sapiens], encoded by GSTZ1 (O43708); located in cytoplasm
- tuberculosinyl diphosphate + H2O => (13R)-isotuberculosinol + diphosphate (EC 2.5.1.153; RXN-14039)
   enzyme: (13R)-isotuberculosinol synthase [Mycobacterium tuberculosis], encoded by Rv3378c
- prenyl diphosphate + hapalindole U => ambiguine H + diphosphate (EC 2.5.1.M17; RXN-19277)
   enzyme: hapalindole U dimethylallyltransferase [Fischerella ambigua UTEX 1903], encoded by ambP3 (V5TDY7); cofactors: Mg2+
- 4-amino-3-methoxybenzoate + all-trans-hexaprenyl diphosphate => 3-all trans-hexaprenyl-4-amino-5-methoxybenzoate + diphosphate (EC 2.5.1; RXN-14322)
   enzyme: 4-amino-3-methoxybenzoate:hexaprenyl-diphosphate hexaprenyltransferase [Saccharomyces cerevisiae], encoded by COQ2 (YNR041C); located in mitochondrial inner membrane
- vanillate + all-trans-hexaprenyl diphosphate => 3-methoxy-4-hydroxy-5-all-trans-hexaprenylbenzoate + diphosphate (EC 2.5.1; RXN-14320)
   enzyme: 4-hydroxybenzoate polyprenyltransferase, mitochondrial [Saccharomyces cerevisiae], encoded by COQ2 (YNR041C); located in mitochondrial inner membrane
- protocatechuate + all-trans-hexaprenyl diphosphate => 3,4-dihydroxy-5-all-trans-hexaprenylbenzoate + diphosphate (EC 2.5.1; RXN-14319)
   enzyme: 3,4-dihydroxybenzoate: hexaprenyl-diphosphate hexaprenyltransferase [Saccharomyces cerevisiae], encoded by COQ2 (YNR041C); located in mitochondrial inner membrane
